Protein tyrosine phosphatase type IVA 3 (gene PTP4A3, UniProt O75365, HMDBP08067, locus 8q24.3); also called PRL-3, PRL-R, Protein-tyrosine phosphatase 4a3, Protein-tyrosine phosphatase of regenerating liver 3

Organism: Homo sapiens
EC: 3.1.3.48
Location: Cell membrane; Early endosome
General function: Involved in phosphatase activity
Specific function: Protein tyrosine phosphatase which stimulates progression from G1 into S phase during mitosis. Enhances cell proliferation, cell motility and invasive activity, and promotes cancer metastasis. May be involved in the progression of cardiac hypertrophy by inhibiting intracellular calcium mobilization in response to angiotensin II.
Domains: DSPc (PF00782)

Reactions:
Protein tyrosine phosphate + Water = protein tyrosine + Phosphate (experimental data)

Associated metabolites:
Calcium; Phosphate; Sodium; Water

Gene Ontology:
Cellular component: plasma membrane; early endosome
Function: catalytic activity; protein tyrosine/serine/threonine phosphatase activity; hydrolase activity; phosphoprotein phosphatase activity; hydrolase activity, acting on ester bonds; phosphatase activity; phosphoric ester hydrolase activity
Molecular function: prenylated protein tyrosine phosphatase activity
Process: phosphate metabolic process; metabolic process; cellular metabolic process; phosphorus metabolic process; dephosphorylation; protein amino acid dephosphorylation

References:
PMID 15489334, PMID 9633825, PMID 11355880, PMID 11598267, PMID 12235145, PMID 12516958, PMID 12782572, PMID 15135076, PMID 14704153